# fructan degradation locus of Roseburia faecis M72 (PUL0633)

Experimentally studied polysaccharide utilization locus (dbCAN-PUL).
Substrate: fructan
Direction: degradation
Organism: Roseburia faecis M72
Genome: NZ_CVRR01000009.1, 42847-50088
Loci: M72_RS04730-M72_RS04755 (M72_24111-M72_24171)
Evidence: recombinant protein expression
PMID: 33439065
CAZyme families: GH32
Paper: Characterization of fructooligosaccharide metabolism and fructooligosaccharide-degrading enzymes in human commensal butyrate producers. 33439065, Gut Microbes. 2021 Jan-Dec;13(1):1-20. doi: 10.1080/19490976.2020.1869503.

Butyrate produced by gut microbiota has multiple beneficial effects on host health, and oligosaccharides derived from host diets and glycans originating from host mucus are major sources of its production. A significant reduction of butyrate-producing bacteria has been reported in patients with inflammatory bowel diseases and colorectal cancers. Although gut butyrate levels are important for host health, oligosaccharide metabolic properties in butyrate producers are poorly characterized. We studied the metabolic properties of fructooligosaccharides (FOSs) and other prebiotic oligosaccharides (i.e. raffinose and xylooligosaccharides; XOSs) in gut butyrate producers. 1-Kestose (kestose) and nystose, FOSs with degrees of polymerization of 3 and 4, respectively, were also included. Fourteen species of butyrate producers were divided into four groups based on their oligosaccharide metabolic properties, which are group A (two species) metabolizing all oligosaccharides tested, group F (four species) metabolizing FOSs but not raffinose and XOSs, group XR (four species) metabolizing XOSs and/or raffinose but not FOSs, and group N (four species) metabolizing none of the oligosaccharides tested. Species assigned to groups A and XR are rich glycoside hydrolase (GH) holders, whereas those in groups F and N are the opposite. In total, 17 enzymes assigned to GH32 were observed in nine of the 14 butyrate producers tested, and species that metabolized FOSs had at least one active GH32 enzyme. The GH32 enzymes were divided into four clusters by phylogenetic analysis. Heterologous gene expression analysis revealed that the GH32 enzymes in each cluster had similar FOS degradation properties within clusters, which may be linked to the conservation/substitution of amino acids to bind with substrates in GH32 enzymes. This study provides important knowledge to understand the impact of FOS supplementation on the activation of gut butyrate producers. Abbreviations: SCFA, short chain fatty acid; FOS, fructooligosaccharide; XOS, xylooligosaccharide; CAZy, Carbohydrate Active Enzymes; CBM, carbohydrate-binding module; PUL, polysaccharide utilization locus; S6PH sucrose-6-phosphate hydrolase.

Genes in order:

M72_RS04730, 1-945 (-): signal transduction protein, PfkB
M72_RS04735, 968-2434 (-): CAZyme, GH32
M72_RS04740, 2449-4128 (-): hypothetical protein
M72_RS04745, 4150-5046 (-): transporter, TC 3.A.1.1.29
M72_RS04755, 6217-7242 (+): transcription factor, LacI,DBD-SUPERFAMILY + 0036955